LTBP4 (Homo sapiens): relations recorded in Comparative Toxicogenomics Database
This database curates links between chemicals and genes. Its gene-to-gene pairs are inferred by rule, often only because both genes are linked to the same chemical, so the cited papers may not show a direct effect.

LTBP4 has its expression controlled by NOG [PMID 27188386]; TGFB1 [PMID 30165855].
LTBP4 is affected by 17beta-estradiol [PMID 30165855]; 5-aza-2'-deoxycytidine [PMID 23300844]; Aflatoxin B2 alpha [PMID 30157460]; Selenium [PMID 19244175]; Vitamin E [PMID 19244175]; acrylamide [PMID 32763439]; bathocuproine disulfonic acid [PMID 15477007]; benzo[a]pyrene [PMID 27901495]; bisphenol A [PMID 31601247]; cisplatin [PMID 23300844]; dorsomorphin [PMID 27188386]; doxorubicin [PMID 29803840]; ethanol [PMID 29432896]; fulvestrant [PMID 31601247]; hydrogen peroxide [PMID 20044591]; ionomycin [PMID 15477007]; ivermectin [PMID 32959892]; nickel atom [PMID 12540486, 24768652, 25583101]; niclosamide [PMID 36318118]; phenylmercury acetate [PMID 27188386]; phorbol 13-acetate 12-myristate [PMID 15477007]; pyrrolidine dithiocarbamate [PMID 15477007]; sunitinib [PMID 31533062]; toluene [PMID 28245982]; troglitazone [PMID 19140230].